L-tryptophan biosynthesis in Francisella tularensis subsp. tularensis (strain WY96-3418)

Class: Amino-acid biosynthesis

Sub-pathway: L-tryptophan from chorismate
Step 2 of 5: Anthranilate phosphoribosyltransferase, gene trpD (FTW_2023), UniProt A4J0E5, EC 2.4.2.18
  N-(5-phospho-beta-D-ribosyl)anthranilate + diphosphate = 5-phospho-alpha-D-ribose 1-diphosphate + anthranilate [RHEA:11768]
  Cofactors: Mg(2+)
  Function: Catalyzes the transfer of the phosphoribosyl group of 5-phosphorylribose-1-pyrophosphate (PRPP) to anthranilate to yield N-(5'-phosphoribosyl)-anthranilate (PRA).
  Evidence for the pathway: by sequence model
Step 5 of 5: Tryptophan synthase alpha chain, gene trpA (FTW_0013), UniProt A4IVS5, EC 4.2.1.20
  (1S,2R)-1-C-(indol-3-yl)glycerol 3-phosphate + L-serine = D-glyceraldehyde 3-phosphate + L-tryptophan + H2O [RHEA:10532]
  Evidence for the pathway: by sequence model
Step 5 of 5: Tryptophan synthase beta chain, gene trpB (FTW_0012), UniProt A4IVS4, EC 4.2.1.20
  (1S,2R)-1-C-(indol-3-yl)glycerol 3-phosphate + L-serine = D-glyceraldehyde 3-phosphate + L-tryptophan + H2O [RHEA:10532]
  Cofactors: pyridoxal 5'-phosphate
  Evidence for the pathway: by sequence model
